Curated chemical-gene interactions, Comparative Toxicogenomics Database
Organism: Daphnia magna

The compound results in decreased expression of mRNA:
- CUBN (PMID 17328222)

Compound: Copper Sulfate (MeSH D019327)
